Equine Endometrosis Pathological Features: Are They Dependent on NFKB Signaling Pathway?
Equine Endometrosis Pathological Features: Are They Dependent on NF-κB Signaling Pathway?. Tomasz Jasiński, et al. Animals (Basel). 2021 Nov;11(11):3151. PMC8614257, F8

Schematic view of the NF-κB signaling pathway in (A) the inactive nondestructive endometrosis, (B) the inactive destructive endometrosis, (C) the active nondestructive endometrosis, and (D) the active destructive endometrosis. Adaptation of the whole NF-κB signaling pathway presented in in Domino et al. [].

Candidate Homo sapiens genes, from OCR of the figure and alias matching: IK, RELA, TAM, IL6, HAS2
